Organism: Homo sapiens
Source: CORUM
Cell line: in vitro
Purification: direct interaction; expression level alteration
Reference: PMID 8495559

Subunits (2):
- KCNA1 (potassium voltage-gated channel subfamily A member 1): Potassium voltage-gated channel subfamily A member 1; 2 copies
- KCNA4 (potassium voltage-gated channel subfamily A member 4): Potassium voltage-gated channel subfamily A member 4; 2 copies

Complex: KCNA1-KCNA4 complex
Synonyms: K1v.1-K1v.4 complex
Functions: voltage-gated potassium channel activity; potassium ion transport; voltage-gated potassium channel complex; potassium ion transmembrane transport
Drugs: [KCNA1; KCNA1-KCNA4 complex; 8947; fampridine; inhibits; complex activity; 28225274][KCNA4; KCNA1-KCNA4 complex; 8947; fampridine; inhibits; complex activity; 8495559]
